HIF1A and PPARG in hypertrophic cardiomyopathy
Homo sapiens pathway, WikiPathways WP2456
Classified as: cardiac muscle cell; regulatory pathway; glycolysis/gluconeogenesis pathway; lipid metabolic pathway; hypertrophic cardiomyopathy

The genes hypoxia-inducible factor 1A and peroxisome proliferator activated receptor gamma play a role in regulating glycolysis, triacylglyceride synthesis, and ultimately hypertrophic cardiomyopathy.

This diagram is derived from Figure 6D in PMID:19490906:

"Schematic representation of the coregulation of glycolysis and glycerolipid synthesis by HIF1A. Hypertrophy-induced HIF1A accumulation is predicted to simultaneously promote the transcriptional upregulation of glycolytic enzymes and the direct transcriptional activation of the PPARG promoter. PPARG activity would lead to the upregulation of its target genes, GPD1 and GPAT, leading to promotion of glycerolipid biosynthesis, culminating in TAG accumulation. A secondary level of coordination is predicted to occur via the shuttling of NADH and NAD+ between GAPDH and GPD1. Thus, coordinated regulation of both these components by HIF1A is hypothesized to favor cardiomyocyte lipid accumulation in hypertrophy."

This pathway is part the CPTAC Assay Portal.

How the pathway is wired (the order is not curated; it follows the arrows of the diagram):
1. Glucose -> Fructose-1,6- biphosphate (catalysed by SLC2A1; dashed line)
2. Fructose-1,6- biphosphate -> Glyceraldehyde- 3-phosphate
3. Fructose-1,6- biphosphate -> Dihydroxyacetone phosphate
4. Glyceraldehyde- 3-phosphate -> Pyruvate (catalysed by GAPDH; dashed line)
5. Pyruvate -> Lactate (catalysed by LDHA)
6. Dihydroxyacetone phosphate <-> Glyceraldehyde- 3-phosphate (catalysed by TPI1)
7. Dihydroxyacetone phosphate -> Glycerol-3- phosphate (catalysed by GPD1)
8. Glycerol-3- phosphate -> Lysophosphatidate (catalysed by GPAT3)
9. Lysophosphatidate -> Diacylglycerol
10. Diacylglycerol -> Triacylglycerol
11. Triacylglycerol -> Myocardial steatosis
12. Myocardial steatosis -> Hypertrophic cardiomyopathy
13. Fatty acid -> Acetyl-CoA (dashed line)
14. HIF1A -> PPARG
15. HIF1A -> Fructose-1,6- biphosphate
16. PPARG -> CD36
17. (NADH, H⁺) => (NAD+, Pi)
18. (NAD+, Pi) => (NADH, H⁺)
19. (NADH, H⁺, Acetyl-CoA) => (NAD+, Pi, CoA-SH)
20. Pathological stress -> HIF1A
21. HIF1A -> GAPDH
22. PPARG -> GPD1
23. PPARG -> GPAT3

Members (9): GAPDH, LDHA, TPI1, GPD1, GPAT3, SLC2A1, PPARG, HIF1A, CD36

Compounds: Glyceraldehyde- 3-phosphate, Pyruvate, Fructose-1,6- biphosphate, Dihydroxyacetone phosphate, Lactate, Glycerol-3- phosphate, Lysophosphatidate, Triacylglycerol, Diacylglycerol, Glucose, Fatty acid, NADH, NAD+, H⁺, Pi, Acetyl-CoA, CoA-SH

Linked pathways: Triacylglyceride synthesis; Glycolysis
Diagram labels: Cardiomyocyte
References:
- Krishnan J et al. (2009) Activation of a HIF1alpha-PPARgamma axis underlies the integration of glycolytic and lipid anabolic pathways in pathologic cardiac hypertrophy. Cell Metab. PMID 19490906